A drug

Properties
Formula: C253H398N116O87P20
Exact mass: 7072.5038
Mol weight: 7076.0675
Type: Antisense oligonucleotide

Efficacy
Antiviral, Translation inhibitor, M1 and M2 protein inhibitor

Targets
Influenza A virus M1
Influenza A virus M2

Pathways of the targets
Viral genome structure (ko03230)
Influenza A (ko05164)

This drug is Radavirsen (USAN).
KEGG drug D10153

Classification
Antimicrobials > Antivirals > Entry, fusion or uncoating inhibitor > Influenza virus uncoating inhibitor

Comment
Treatment of seasonal and pandemic influenza

Cross-references
CAS: 1228284-45-4
PubChem: 135626871
